Cell Envelope Biosynthesis in Shigella sonnei Ss046
Subsystem of iSSON_1240, a genome-scale metabolic model of Shigella sonnei Ss046. It holds 131 reactions and 47 genes.

- Acetoacetyl-ACP + H+ + NADPH <=> (3R)-3-Hydroxyacyl-[acyl-carrier protein] + NADP+ in the cytosol. 3-oxoacyl-[acyl-carrier-protein] reductase (n-C4:0) (EC 1.1.1.100), encoded by fabG.
- (3R)-3-Hydroxyacyl-[acyl-carrier protein] => But-2-enoyl-[acyl-carrier protein] + H2O in the cytosol. 3-hydroxyacyl-[acyl-carrier-protein] dehydratase (n-C4:0) (EC 4.2.1.58), encoded by fabA or fabZ.
- But-2-enoyl-[acyl-carrier protein] + H+ + NADH => Butyryl-ACP (n-C4:0ACP) + NAD+ in the cytosol. Enoyl-[acyl-carrier-protein] reductase (NADH) (n-C4:0) (EC 2.3.1.-), encoded by fabI.
- Butyryl-ACP (n-C4:0ACP) + H+ + Malonyl-[acyl-carrier protein] => 3-Oxohexanoyl-[acyl-carrier protein] + Acyl carrier protein + CO2 in the cytosol. 3-oxoacyl-[acyl-carrier-protein] synthase (n-C6:0) (EC 2.3.1.86), encoded by fabF or fabB.
- 3-Oxohexanoyl-[acyl-carrier protein] + H+ + NADPH <=> (R)-3-Hydroxyhexanoyl-[acyl-carrier protein] + NADP+ in the cytosol. 3-oxoacyl-[acyl-carrier-protein] reductase (n-C6:0) (EC 2.3.1.86, 2.3.1.-, 2.3.1.85, 1.1.1.100), encoded by fabG.
- (R)-3-Hydroxyhexanoyl-[acyl-carrier protein] => H2O + Trans-Hex-2-enoyl-[acyl-carrier protein] in the cytosol. 3-hydroxyacyl-[acyl-carrier-protein] dehydratase (n-C6:0) (EC 2.3.1.85, 4.2.1.58, 2.3.1.86, 4.2.1.59, 2.3.1.-), encoded by fabA or fabZ.
- H+ + NADH + Trans-Hex-2-enoyl-[acyl-carrier protein] => Hexanoyl-ACP (n-C6:0ACP) + NAD+ in the cytosol. Enoyl-[acyl-carrier-protein] reductase (NADH) (n-C6:0) (EC 2.3.1.-), encoded by fabI.
- H+ + Hexanoyl-ACP (n-C6:0ACP) + Malonyl-[acyl-carrier protein] => 3-Oxooctanoyl-[acyl-carrier protein] + Acyl carrier protein + CO2 in the cytosol. 3-oxoacyl-[acyl-carrier-protein] synthase (n-C8:0) (EC 2.3.1.86), encoded by fabB or fabF.
- 3-Oxooctanoyl-[acyl-carrier protein] + H+ + NADPH <=> (R)-3-Hydroxyoctanoyl-[acyl-carrier protein] + NADP+ in the cytosol. 3-oxoacyl-[acyl-carrier-protein] reductase (n-C8:0) (EC 2.3.1.86, 2.3.1.-, 2.3.1.85, 1.1.1.100), encoded by fabG.
- (R)-3-Hydroxyoctanoyl-[acyl-carrier protein] => H2O + Trans-Oct-2-enoyl-[acyl-carrier protein] in the cytosol. 3-hydroxyacyl-[acyl-carrier-protein] dehydratase (n-C8:0) (EC 2.3.1.85, 4.2.1.58, 2.3.1.86, 4.2.1.61, 4.2.1.59, 2.3.1.-), encoded by fabA or fabZ.
- H+ + NADH + Trans-Oct-2-enoyl-[acyl-carrier protein] => NAD+ + Octanoyl-ACP (n-C8:0ACP) in the cytosol. Enoyl-[acyl-carrier-protein] reductase (NADH) (n-C8:0) (EC 2.3.1.-), encoded by fabI.
- H+ + Malonyl-[acyl-carrier protein] + Octanoyl-ACP (n-C8:0ACP) => 3-Oxodecanoyl-[acyl-carrier protein] + Acyl carrier protein + CO2 in the cytosol. 3-oxoacyl-[acyl-carrier-protein] synthase (n-C10:0) (EC 2.3.1.86), encoded by fabB or fabF.
- 3-Oxodecanoyl-[acyl-carrier protein] + H+ + NADPH <=> (R)-3-Hydroxydecanoyl-[acyl-carrier protein] + NADP+ in the cytosol. 3-oxoacyl-[acyl-carrier-protein] reductase (n-C10:0) (EC 2.3.1.86, 2.3.1.-, 2.3.1.85, 1.1.1.100), encoded by fabG.
- (R)-3-Hydroxydecanoyl-[acyl-carrier protein] => H2O + Trans-Dec-2-enoyl-[acyl-carrier protein] in the cytosol. 3-hydroxyacyl-[acyl-carrier-protein] dehydratase (n-C10:0) (EC 2.3.1.85, 4.2.1.58, 4.2.1.60, 2.3.1.86, 4.2.1.61, 4.2.1.59, 2.3.1.-), encoded by fabA or fabZ.
- H+ + NADH + Trans-Dec-2-enoyl-[acyl-carrier protein] => Decanoyl-ACP (n-C10:0ACP) + NAD+ in the cytosol. Enoyl-[acyl-carrier-protein] reductase (NADH) (n-C10:0) (EC 2.3.1.-), encoded by fabI.
- Decanoyl-ACP (n-C10:0ACP) + H+ + Malonyl-[acyl-carrier protein] => 3-Oxododecanoyl-[acyl-carrier protein] + Acyl carrier protein + CO2 in the cytosol. 3-oxoacyl-[acyl-carrier-protein] synthase (n-C12:0) (EC 2.3.1.86), encoded by fabF or fabB.
- 3-Oxododecanoyl-[acyl-carrier protein] + H+ + NADPH <=> (R)-3-Hydroxydodecanoyl-[acyl-carrier protein] + NADP+ in the cytosol. 3-oxoacyl-[acyl-carrier-protein] reductase (n-C12:0) (EC 2.3.1.86, 2.3.1.-, 2.3.1.85, 1.1.1.100), encoded by fabG.
- (R)-3-Hydroxydodecanoyl-[acyl-carrier protein] => H2O + Trans-Dodec-2-enoyl-[acyl-carrier protein] in the cytosol. 3-hydroxyacyl-[acyl-carrier-protein] dehydratase (n-C12:0) (EC 2.3.1.85, 4.2.1.58, 4.2.1.60, 2.3.1.86, 4.2.1.61, 4.2.1.59, 2.3.1.-), encoded by fabZ or fabA.
- H+ + NADH + Trans-Dodec-2-enoyl-[acyl-carrier protein] => Dodecanoyl-ACP (n-C12:0ACP) + NAD+ in the cytosol. Enoyl-[acyl-carrier-protein] reductase (NADH) (n-C12:0) (EC 2.3.1.-), encoded by fabI.
- Dodecanoyl-ACP (n-C12:0ACP) + H+ + Malonyl-[acyl-carrier protein] => 3-Oxotetradecanoyl-[acyl-carrier protein] + Acyl carrier protein + CO2 in the cytosol. 3-oxoacyl-[acyl-carrier-protein] synthase (n-C14:0) (EC 2.3.1.86), encoded by fabB or fabF.
- 3-Oxotetradecanoyl-[acyl-carrier protein] + H+ + NADPH <=> (R)-3-Hydroxytetradecanoyl-[acyl-carrier protein] + NADP+ in the cytosol. 3-oxoacyl-[acyl-carrier-protein] reductase (n-C14:0) (EC 2.3.1.86, 2.3.1.-, 2.3.1.85, 1.1.1.100), encoded by fabG.
- (R)-3-Hydroxytetradecanoyl-[acyl-carrier protein] => H2O + Trans-Tetradec-2-enoyl-[acyl-carrier protein] in the cytosol. 3-hydroxyacyl-[acyl-carrier-protein] dehydratase (n-C14:0) (EC 2.3.1.85, 2.3.1.86, 4.2.1.61, 4.2.1.59, 2.3.1.-), encoded by fabA or fabZ.
- H+ + NADH + Trans-Tetradec-2-enoyl-[acyl-carrier protein] => Myristoyl-ACP (n-C14:0ACP) + NAD+ in the cytosol. Enoyl-[acyl-carrier-protein] reductase (NADH) (n-C14:0) (EC 2.3.1.-), encoded by fabI.
- H+ + Malonyl-[acyl-carrier protein] + Myristoyl-ACP (n-C14:0ACP) => 3-Oxohexadecanoyl-[acyl-carrier protein] + Acyl carrier protein + CO2 in the cytosol. 3-oxoacyl-[acyl-carrier-protein] synthase (n-C16:0) (EC 2.3.1.86), encoded by fabB or fabF.
- 3-Oxohexadecanoyl-[acyl-carrier protein] + H+ + NADPH <=> R-3-hydroxypalmitoyl-[acyl-carrier protein] + NADP+ in the cytosol. 3-oxoacyl-[acyl-carrier-protein] reductase (n-C16:0) (EC 2.3.1.86, 2.3.1.-, 2.3.1.85, 1.1.1.100), encoded by fabG.
- R-3-hydroxypalmitoyl-[acyl-carrier protein] => H2O + Trans-Hexadec-2-enoyl-[acyl-carrier protein] in the cytosol. 3-hydroxyacyl-[acyl-carrier-protein] dehydratase (n-C16:0) (EC 2.3.1.85, 2.3.1.86, 4.2.1.61, 4.2.1.59, 2.3.1.-), encoded by fabA or fabZ.
- H+ + NADH + Trans-Hexadec-2-enoyl-[acyl-carrier protein] => NAD+ + Palmitoyl-ACP (n-C16:0ACP) in the cytosol. Enoyl-[acyl-carrier-protein] reductase (NADH) (n-C16:0) (EC 1.3.1.9), encoded by fabI.
- H+ + Malonyl-[acyl-carrier protein] + Palmitoyl-ACP (n-C16:0ACP) => 3-Oxooctadecanoyl-[acyl-carrier protein] + Acyl carrier protein + CO2 in the cytosol. 3-oxoacyl-[acyl-carrier-protein] synthase (n-C18:0) (EC 2.3.1.41), encoded by fabF or fabB.
- 3-Oxooctadecanoyl-[acyl-carrier protein] + H+ + NADPH <=> (R)-3-Hydroxyoctadecanoyl-[acyl-carrier protein] + NADP+ in the cytosol. 3-oxoacyl-[acyl-carrier-protein] reductase (n-C18:0) (EC 1.1.1.100), encoded by fabG.
- (R)-3-Hydroxyoctadecanoyl-[acyl-carrier protein] => H2O + Trans-octadec-2-enoyl-[acyl-carrier protein] in the cytosol. 3-hydroxyacyl-[acyl-carrier-protein] dehydratase (n-C18:0) (EC 4.2.1.61, 4.2.1.-, 2.3.1.-), encoded by fabA or fabZ.
- H+ + NADH + Trans-octadec-2-enoyl-[acyl-carrier protein] => NAD+ + Octadecanoyl-ACP (n-C18:0ACP) in the cytosol. Enoyl-[acyl-carrier-protein] reductase (NADH) (n-C18:0) (EC 1.3.1.9), encoded by fabI.
- H+ + NADPH + Trans-octadec-2-enoyl-[acyl-carrier protein] => NADP+ + Octadecanoyl-ACP (n-C18:0ACP) in the cytosol. Enoyl-[acyl-carrier-protein] reductase (NADPH) (n-C18:0) (EC 1.3.1.10), encoded by fabI.
- Acyl carrier protein + ATP + Tetradecanoate (n-C14:0) => AMP + Myristoyl-ACP (n-C14:0ACP) + Diphosphate in the cytosol. Acyl-[acyl-carrier-protein] synthetase (n-C14:0) (EC 6.2.1.20), encoded by aas and acpP.
- H2O + Myristoyl-ACP (n-C14:0ACP) => Acyl carrier protein + H+ + Tetradecanoate (n-C14:0) in the cytosol. Fatty-acyl-ACP hydrolase (EC 3.1.2.14), encoded by yajB.
- Acyl carrier protein + ATP + Tetradecenoate (n-C14:1) => AMP + Diphosphate + Cis-tetradec-7-enoyl-[acyl-carrier protein] (n-C14:1) in the cytosol. Acyl-[acyl-carrier-protein] synthetase  (n-C14:1) (EC 6.2.1.20), encoded by aas and acpP.
- H+ + Malonyl-[acyl-carrier protein] + Cis-tetradec-7-enoyl-[acyl-carrier protein] (n-C14:1) => 3-oxo-cis-palm-9-eoyl-[acyl-carrier protein] + Acyl carrier protein + CO2 in the cytosol. 3-oxoacyl-[acyl-carrier-protein] synthase (n-C16:1) (EC 2.3.1.41), encoded by fabB.
- 3-oxo-cis-palm-9-eoyl-[acyl-carrier protein] + H+ + NADPH => (R)-3-hydroxy-cis-palm-9-eoyl-[acyl-carrier protein] + NADP+ in the cytosol. 3-oxoacyl-[acyl-carrier-protein] reductase (n-C16:1) (EC 1.1.1.100), encoded by fabG.
- (R)-3-hydroxy-cis-palm-9-eoyl-[acyl-carrier protein] => H2O + Trans-3-cis-9-palmitoleoyl-[acyl-carrier protein] in the cytosol. 3-hydroxyacyl-[acyl-carrier-protein] dehydratase (n-C16:1) (EC 4.2.1.61), encoded by fabZ or fabA.
- H+ + NADH + Trans-3-cis-9-palmitoleoyl-[acyl-carrier protein] => Cis-hexadec-9-enoyl-[acyl-carrier protein] (n-C16:1) + NAD+ in the cytosol. Enoyl-[acyl-carrier-protein] reductase (NADH) (n-C16:1) (EC 1.3.1.9), encoded by fabI.
- H+ + Cis-hexadec-9-enoyl-[acyl-carrier protein] (n-C16:1) + Malonyl-[acyl-carrier protein] => 3-oxo-cis-vacc-11-enoyl-[acyl-carrier protein] + Acyl carrier protein + CO2 in the cytosol. 3-oxoacyl-[acyl-carrier-protein] synthase (n-C18:1) (EC 2.3.1.179), encoded by fabF.
- 3-oxo-cis-vacc-11-enoyl-[acyl-carrier protein] + H+ + NADPH => (R)-3-hydroxy-cis-vacc-11-enoyl-[acyl-carrier protein] + NADP+ in the cytosol. 3-oxoacyl-[acyl-carrier-protein] reductase (n-C18:1) (EC 1.1.1.100), encoded by fabG.
- (R)-3-hydroxy-cis-vacc-11-enoyl-[acyl-carrier protein] => H2O + Trans-3-cis-11-vacceoyl-[acyl-carrier protein] in the cytosol. 3-hydroxyacyl-[acyl-carrier-protein] dehydratase (n-C18:1) (EC 4.2.1.61), encoded by fabA or fabZ.
- H+ + NADH + Trans-3-cis-11-vacceoyl-[acyl-carrier protein] => NAD+ + Cis-octadec-11-enoyl-[acyl-carrier protein] (n-C18:1) in the cytosol. Enoyl-[acyl-carrier-protein] reductase (NADH) (n-C18:1) (EC 1.3.1.9), encoded by fabI.
- H+ + NADPH + Trans-3-cis-11-vacceoyl-[acyl-carrier protein] => NADP+ + Cis-octadec-11-enoyl-[acyl-carrier protein] (n-C18:1) in the cytosol. Enoyl-[acyl-carrier-protein] reductase (NADPH) (n-C18:1) (EC 1.3.1.10), encoded by fabI.
- Acyl carrier protein + ATP + Hexadecanoate (n-C16:0) => AMP + Palmitoyl-ACP (n-C16:0ACP) + Diphosphate in the cytosol. Acyl-[acyl-carrier-protein] synthetase  (n-C16:0) (EC 6.2.1.20), encoded by aas and acpP.
- H2O + Palmitoyl-ACP (n-C16:0ACP) => Acyl carrier protein + H+ + Hexadecanoate (n-C16:0) in the cytosol. Fatty-acyl-ACP hydrolase (EC 3.1.2.14), encoded by yajB.
- Acyl carrier protein + ATP + Hexadecenoate (n-C16:1) => AMP + Cis-hexadec-9-enoyl-[acyl-carrier protein] (n-C16:1) + Diphosphate in the cytosol. Acyl-[acyl-carrier-protein] synthetase  (n-C16:1), encoded by aas and acpP.
- H2O + Cis-hexadec-9-enoyl-[acyl-carrier protein] (n-C16:1) => Acyl carrier protein + H+ + Hexadecenoate (n-C16:1) in the cytosol. Fatty-acyl-ACP hydrolase (EC 3.1.2.14), encoded by yajB.
- Acyl carrier protein + ATP + Octadecenoate (n-C18:1) => AMP + Cis-octadec-11-enoyl-[acyl-carrier protein] (n-C18:1) + Diphosphate in the cytosol. Acyl-[acyl-carrier-protein] synthetase  (n-C18:1), encoded by aas and acpP.
- Acyl carrier protein + ATP + Octadecanoate (n-C18:0) => AMP + Octadecanoyl-ACP (n-C18:0ACP) + Diphosphate in the cytosol. Acyl-[acyl-carrier-protein] synthetase  (n-C18:0) (EC 6.2.1.20), encoded by aas and acpP.
- Acyl carrier protein + ATP + Dodecanoate (n-C12:0) => AMP + Dodecanoyl-ACP (n-C12:0ACP) + Diphosphate in the cytosol. Acyl-[acyl-carrier-protein] synthetase  (n-C12:0) (EC 6.2.1.), encoded by aas and acpP.
- Dodecanoyl-ACP (n-C12:0ACP) + H2O => Acyl carrier protein + Dodecanoate (n-C12:0) + H+ in the cytosol. Fatty-acyl-ACP hydrolase (EC 3.1.2.21), encoded by yajB.
- Acyl carrier protein + ATP + Decanoate (n-C10:0) => AMP + Decanoyl-ACP (n-C10:0ACP) + Diphosphate in the cytosol. Acyl-[acyl-carrier-protein] synthetase  (n-C10:0) (EC 6.2.1.20), encoded by aas and acpP.
- Decanoyl-ACP (n-C10:0ACP) + H2O => Acyl carrier protein + Decanoate (n-C10:0) + H+ in the cytosol. Fatty-acyl-ACP hydrolase (EC 3.1.2.21), encoded by yajB.
- Acyl carrier protein + ATP + Octanoate (n-C8:0) => AMP + Octanoyl-ACP (n-C8:0ACP) + Diphosphate in the cytosol. Acyl-[acyl-carrier-protein] synthetase  (n-C8:0) (EC 6.2.1.), encoded by aas and acpP.
- H2O + Octanoyl-ACP (n-C8:0ACP) => Acyl carrier protein + H+ + Octanoate (n-C8:0) in the cytosol. Fatty-acyl-ACP hydrolase (EC 3.1.2.21), encoded by yajB.
- H+ + NADPH + Trans-3-cis-9-palmitoleoyl-[acyl-carrier protein] => Cis-hexadec-9-enoyl-[acyl-carrier protein] (n-C16:1) + NADP+ in the cytosol. Enoyl-[acyl-carrier-protein] reductase (NADPH) (n-C16:1) (EC 1.3.1.10), encoded by fabI.
- H2O + Cis-tetradec-7-enoyl-[acyl-carrier protein] (n-C14:1) => Acyl carrier protein + H+ + Tetradecenoate (n-C14:1) in the cytosol. Fatty-acyl-ACP hydrolase (EC 3.1.2.14), encoded by yajB.
- H+ + NADPH + Trans-Hexadec-2-enoyl-[acyl-carrier protein] => NADP+ + Palmitoyl-ACP (n-C16:0ACP) in the cytosol. Enoyl-[acyl-carrier-protein] reductase (NADPH) (n-C16:0) (EC 1.3.1.10), encoded by fabI.
- H+ + NADPH + Trans-Tetradec-2-enoyl-[acyl-carrier protein] => Myristoyl-ACP (n-C14:0ACP) + NADP+ in the cytosol. Enoyl-[acyl-carrier-protein] reductase (NADPH) (n-C14:0) (EC 2.3.1.86), encoded by fabI.
- H+ + NADPH + Trans-Dodec-2-enoyl-[acyl-carrier protein] => Dodecanoyl-ACP (n-C12:0ACP) + NADP+ in the cytosol. Enoyl-[acyl-carrier-protein] reductase (NADPH) (n-C12:0) (EC 2.3.1.86), encoded by fabI.
- H+ + NADPH + Trans-Dec-2-enoyl-[acyl-carrier protein] => Decanoyl-ACP (n-C10:0ACP) + NADP+ in the cytosol. Enoyl-[acyl-carrier-protein] reductase (NADPH) (n-C10:0) (EC 2.3.1.86), encoded by fabI.
- Trans-Dec-2-enoyl-[acyl-carrier protein] <=> Cis-dec-3-enoyl-[acyl-carrier protein] (n-C10:1) in the cytosol. Trans-2-decenoyl-ACP isomerase, encoded by fabA.
- Cis-dec-3-enoyl-[acyl-carrier protein] (n-C10:1) + H+ + Malonyl-[acyl-carrier protein] => 3-oxo-cis-dodec-5-enoyl-[acyl-carrier protein] + Acyl carrier protein + CO2 in the cytosol. 3-oxoacyl-[acyl-carrier-protein] synthase (n-C12:1) (EC 2.3.1.41), encoded by fabB.
- 3-oxo-cis-dodec-5-enoyl-[acyl-carrier protein] + H+ + NADPH => (R)-3-hydroxy-cis-dodec-5-enoyl-[acyl-carrier protein] + NADP+ in the cytosol. 3-oxoacyl-[acyl-carrier-protein] reductase (n-C12:1) (EC 1.1.1.100), encoded by fabG.
- (R)-3-hydroxy-cis-dodec-5-enoyl-[acyl-carrier protein] => H2O + Trans-3-cis-5-dodecenoyl-[acyl-carrier protein] in the cytosol. 3-hydroxyacyl-[acyl-carrier-protein] dehydratase (n-C12:1) (EC 4.2.1.61), encoded by fabZ or fabA.
- H+ + NADH + Trans-3-cis-5-dodecenoyl-[acyl-carrier protein] => Cis-dodec-5-enoyl-[acyl-carrier protein] (n-C12:1) + NAD+ in the cytosol. Enoyl-[acyl-carrier-protein] reductase (NADH) (n-C12:1) (EC 1.3.1.9), encoded by fabI.
- Cis-dodec-5-enoyl-[acyl-carrier protein] (n-C12:1) + H+ + Malonyl-[acyl-carrier protein] => 3-oxo-cis-myristol-7-eoyl-[acyl-carrier protein] + Acyl carrier protein + CO2 in the cytosol. 3-oxoacyl-[acyl-carrier-protein] synthase (n-C14:1) (EC 2.3.1.41), encoded by fabB.
- 3-oxo-cis-myristol-7-eoyl-[acyl-carrier protein] + H+ + NADPH => (R)-3-hydroxy-cis-myristol-7-eoyl-[acyl-carrier protein] + NADP+ in the cytosol. 3-oxoacyl-[acyl-carrier-protein] reductase (n-C14:1) (EC 1.1.1.100), encoded by fabG.
- (R)-3-hydroxy-cis-myristol-7-eoyl-[acyl-carrier protein] => H2O + Trans-3-cis-7-myristoleoyl-[acyl-carrier protein] in the cytosol. 3-hydroxyacyl-[acyl-carrier-protein] dehydratase (n-C14:1) (EC 4.2.1.61), encoded by fabA or fabZ.
- H+ + NADH + Trans-3-cis-7-myristoleoyl-[acyl-carrier protein] => NAD+ + Cis-tetradec-7-enoyl-[acyl-carrier protein] (n-C14:1) in the cytosol. Enoyl-[acyl-carrier-protein] reductase (NADH) (n-C14:1) (EC 1.3.1.9), encoded by fabI.
- H+ + NADPH + Trans-3-cis-7-myristoleoyl-[acyl-carrier protein] => NADP+ + Cis-tetradec-7-enoyl-[acyl-carrier protein] (n-C14:1) in the cytosol. Enoyl-[acyl-carrier-protein] reductase (NADPH) (n-C14:1) (EC 1.3.1.10), encoded by fabI.
- H+ + NADPH + Trans-3-cis-5-dodecenoyl-[acyl-carrier protein] => Cis-dodec-5-enoyl-[acyl-carrier protein] (n-C12:1) + NADP+ in the cytosol. Enoyl-[acyl-carrier-protein] reductase (NADPH) (n-C12:1) (EC 1.3.1.10), encoded by fabI.
- H+ + NADPH + Trans-Oct-2-enoyl-[acyl-carrier protein] => NADP+ + Octanoyl-ACP (n-C8:0ACP) in the cytosol. Enoyl-[acyl-carrier-protein] reductase (NADPH) (n-C8:0) (EC 2.3.1.86), encoded by fabI.
- H+ + NADPH + Trans-Hex-2-enoyl-[acyl-carrier protein] => Hexanoyl-ACP (n-C6:0ACP) + NADP+ in the cytosol. Enoyl-[acyl-carrier-protein] reductase (NADPH) (n-C6:0) (EC 2.3.1.86), encoded by fabI.
- But-2-enoyl-[acyl-carrier protein] + H+ + NADPH => Butyryl-ACP (n-C4:0ACP) + NADP+ in the cytosol. Enoyl-[acyl-carrier-protein] reductase (NADPH) (n-C4:0) (EC 2.3.1.86), encoded by fabI.
- 2 D-Alanine + ATP <=> ADP + D-Alanyl-D-alanine + H+ + Phosphate in the cytosol. D-alanine-D-alanine ligase (reversible) (EC 6.3.2.4), encoded by ddlA or ddlB.
- D-Alanyl-D-alanine + ATP + UDP-N-acetylmuramoyl-L-alanyl-D-gamma-glutamyl-meso-2,6-diaminopimelate => ADP + H+ + Phosphate + UDP-N-acetylmuramoyl-L-alanyl-D-glutamyl-meso-2,6-diaminopimeloyl-D-alanyl-D-alanine in the cytosol. UDP-N-acetylmuramoyl-L-alanyl-D-glutamyl-meso-2,6-diaminopimeloyl-D-alanyl-D-alanine synthetase (EC 6.3.2.10), encoded by murF.
- Undecaprenyl phosphate + UDP-N-acetylmuramoyl-L-alanyl-D-glutamyl-meso-2,6-diaminopimeloyl-D-alanyl-D-alanine => Undecaprenyl-diphospho-N-acetylmuramoyl-L-alanyl-D-glutamyl-meso-2,6-diaminopimeloyl-D-alanyl-D-alanine + UMP in the cytosol. Phospho-N-acetylmuramoyl-pentapeptide-transferase (meso-2,6-diaminopimelate) (EC 2.7.8.13), encoded by mraY.
- UDP-N-acetyl-D-glucosamine + Undecaprenyl-diphospho-N-acetylmuramoyl-L-alanyl-D-glutamyl-meso-2,6-diaminopimeloyl-D-alanyl-D-alanine => H+ + Undecaprenyl-diphospho-N-acetylmuramoyl-(N-acetylglucosamine)-L-ala-D-glu-meso-2,6-diaminopimeloyl-D-ala-D-ala + UDP in the cytosol. UDP-N-acetylglucosamine-N-acetylmuramyl-(pentapeptide)pyrophosphoryl-undecaprenol N-acetylglucosamine transferase (EC 2.4.1.227), encoded by murG.
- ATP [cytosol] + CoA [cytosol] + Decanoate (n-C10:0) [periplasm] + H+ [periplasm] => AMP [cytosol] + Decanoyl-CoA (n-C10:0CoA) [cytosol] + H+ [cytosol] + Diphosphate [cytosol]. Fatty-acid-CoA ligase (decanoate transport via vectoral Co-A coupling), encoded by fadD or fadK.
- Decanoyl-CoA (n-C10:0CoA) + H2O => CoA + Decanoate (n-C10:0) + H+ in the cytosol. Fatty-acid-CoA thioesterase (decanoate) (EC 3.1.2.2), encoded by tesB.
- ATP [cytosol] + CoA [cytosol] + Dodecanoate (n-C12:0) [periplasm] + H+ [periplasm] => AMP [cytosol] + Dodecanoyl-CoA (n-C12:0CoA) [cytosol] + H+ [cytosol] + Diphosphate [cytosol]. Fatty-acid-CoA ligase (dodecanoate transport via vectoral Co-A coupling), encoded by fadK or fadD.
- Dodecanoyl-CoA (n-C12:0CoA) + H2O => CoA + Dodecanoate (n-C12:0) + H+ in the cytosol. Fatty-acid-CoA thioesterase (dodecanoate) (EC 3.1.2.2), encoded by tesB.
- ATP [cytosol] + CoA [cytosol] + H+ [periplasm] + Tetradecanoate (n-C14:0) [periplasm] => AMP [cytosol] + H+ [cytosol] + Diphosphate [cytosol] + Tetradecanoyl-CoA (n-C14:0CoA) [cytosol]. Fatty-acid-CoA ligase (tetradecanoate transport via vectoral Co-A coupling), encoded by fadK or fadD.
- H2O + Tetradecanoyl-CoA (n-C14:0CoA) => CoA + H+ + Tetradecanoate (n-C14:0) in the cytosol. Fatty-acid-CoA thioesterase (tetradecanoate) (EC 3.1.2.2), encoded by tesB.
- ATP [cytosol] + CoA [cytosol] + H+ [periplasm] + Tetradecenoate (n-C14:1) [periplasm] => AMP [cytosol] + H+ [cytosol] + Diphosphate [cytosol] + Tetradecenoyl-CoA (n-C14:1CoA) [cytosol]. Fatty-acid-CoA ligase (tetradecenoate transport via vectoral Co-A coupling), encoded by fadK or fadD.
- H2O + Tetradecenoyl-CoA (n-C14:1CoA) => CoA + H+ + Tetradecenoate (n-C14:1) in the cytosol. Fatty-acid-CoA thioesterase (tetradecenoate), encoded by tesB.
- ATP [cytosol] + CoA [cytosol] + H+ [periplasm] + Hexadecanoate (n-C16:0) [periplasm] => AMP [cytosol] + H+ [cytosol] + Palmitoyl-CoA (n-C16:0CoA) [cytosol] + Diphosphate [cytosol]. Fatty-acid-CoA ligase (hexadecanoate transport via vectoral Co-A coupling), encoded by fadK or fadD.
- H2O + Palmitoyl-CoA (n-C16:0CoA) => CoA + H+ + Hexadecanoate (n-C16:0) in the cytosol. Fatty-acid-CoA thioesterase (hexadecanoate) (EC 3.1.2.22, 3.1.2.2), encoded by tesB.
- ATP [cytosol] + CoA [cytosol] + H+ [periplasm] + Hexadecenoate (n-C16:1) [periplasm] => AMP [cytosol] + H+ [cytosol] + Hexadecenoyl-CoA (n-C16:1CoA) [cytosol] + Diphosphate [cytosol]. Fatty-acid-CoA ligase (hexadecenoate transport via vectoral Co-A coupling), encoded by fadD or fadK.
- H2O + Hexadecenoyl-CoA (n-C16:1CoA) => CoA + H+ + Hexadecenoate (n-C16:1) in the cytosol. Fatty-acid-CoA thioesterase (hexadecenoate), encoded by tesB.
- ATP [cytosol] + CoA [cytosol] + H+ [periplasm] + Octadecanoate (n-C18:0) [periplasm] => AMP [cytosol] + H+ [cytosol] + Diphosphate [cytosol] + Stearoyl-CoA (n-C18:0CoA) [cytosol]. Fatty-acid-CoA ligase (octadecanoate transport via vectoral Co-A coupling), encoded by fadK or fadD.
- H2O + Stearoyl-CoA (n-C18:0CoA) => CoA + H+ + Octadecanoate (n-C18:0) in the cytosol. Fatty-acid-CoA thioesterase (octadecanoate) (EC 3.1.2.2), encoded by tesB.
- ATP [cytosol] + CoA [cytosol] + H+ [periplasm] + Octadecenoate (n-C18:1) [periplasm] => AMP [cytosol] + H+ [cytosol] + Octadecenoyl-CoA (n-C18:1CoA) [cytosol] + Diphosphate [cytosol]. Fatty-acid-CoA ligase (octadecenoate transport via vectoral Co-A coupling), encoded by fadD or fadK.
- H2O + Octadecenoyl-CoA (n-C18:1CoA) => CoA + H+ + Octadecenoate (n-C18:1) in the cytosol. Fatty-acid-CoA thioesterase (octadecenoate), encoded by tesB.
- ATP [cytosol] + CoA [cytosol] + H+ [periplasm] + Hexanoate (n-C6:0) [periplasm] => AMP [cytosol] + H+ [cytosol] + Hexanoyl-CoA (n-C6:0CoA) [cytosol] + Diphosphate [cytosol]. Fatty-acid-CoA ligase (hexanoate transport via vectoral Co-A coupling), encoded by fadD or fadK.
- H2O + Hexanoyl-CoA (n-C6:0CoA) => CoA + H+ + Hexanoate (n-C6:0) in the cytosol. Fatty-acid-CoA thioesterase (hexanoate), encoded by tesB.
- ATP [cytosol] + CoA [cytosol] + H+ [periplasm] + Octanoate (n-C8:0) [periplasm] => AMP [cytosol] + H+ [cytosol] + Octanoyl-CoA (n-C8:0CoA) [cytosol] + Diphosphate [cytosol]. Fatty-acid-CoA ligase (octanoate transport via vectoral Co-A coupling), encoded by fadD or fadK.
- H2O + Octanoyl-CoA (n-C8:0CoA) => CoA + H+ + Octanoate (n-C8:0) in the cytosol. Fatty-acid-CoA thioesterase (octanoate), encoded by tesB.
- Acetyl-CoA + D-Glucosamine 1-phosphate => N-Acetyl-D-glucosamine 1-phosphate + CoA + H+ in the cytosol. Glucosamine-1-phosphate N-acetyltransferase (EC 2.3.1.4, 2.3.1.157), encoded by glmU.
- N-Acetyl-D-glucosamine 1-phosphate + H+ + UTP => Diphosphate + UDP-N-acetyl-D-glucosamine in the cytosol. UDP-N-acetylglucosamine diphosphorylase (EC 2.7.7.23), encoded by glmU.
- UDP-N-acetyl-D-glucosamine + Undecaprenyl phosphate => UMP + Undecaprenyl diphospho N-acetyl-glucosamine in the cytosol. UDP-N-acetylglucosamine:undecaprenylphosphate N-acetylglucosamine -1-phosphate transferase, encoded by rfe.
- UDP-N-acetyl-D-mannosaminouronate + Undecaprenyl diphospho N-acetyl-glucosamine => H+ + UDP + Undecaprenyl-diphospho-N-acetylglucosamine-N-acetylmannosaminuronate in the cytosol. UDP-N-acetyl-D-mannosaminuronic acid transferase (EC 2.4.1.180), encoded by wecG.
- DTDP-4-acetamido-4,6-dideoxy-D-galactose + Undecaprenyl-diphospho-N-acetylglucosamine-N-acetylmannosaminuronate => DTDP + H+ + Undecaprenyl-diphospho N-acetylglucosamine-N-acetylmannosaminuronate-N-acetamido-4,6-dideoxy-D-galactose in the cytosol. DTDP-N-4-acetamido-4,6-dideoxy-D-galactose transferase (EC 2.4.1.325), encoded by yifM.
- UDP-N-acetyl-D-glucosamine <=> UDP-N-acetyl-D-mannosamine in the cytosol. UDP-N-acetylglucosamine 2-epimerase (EC 5.1.3.14), encoded by wecB.
- H2O + 2 NAD+ + UDP-N-acetyl-D-mannosamine => 3 H+ + 2 NADH + UDP-N-acetyl-D-mannosaminouronate in the cytosol. UDP-N-acetyl-D-mannosamine oxidoreductase (EC 1.1.1.336), encoded by wecC.
- Phosphoenolpyruvate + UDP-N-acetyl-D-glucosamine => Phosphate + UDP-N-acetyl-3-O-(1-carboxyvinyl)-D-glucosamine in the cytosol. UDP-N-acetylglucosamine 1-carboxyvinyltransferase (EC 2.5.1.7), encoded by murA.
- H+ + NADPH + UDP-N-acetyl-3-O-(1-carboxyvinyl)-D-glucosamine => NADP+ + UDP-N-acetylmuramate in the cytosol. UDP-N-acetylenolpyruvoylglucosamine reductase (EC 1.3.1.98), encoded by murB.
- L-Alanine + ATP + UDP-N-acetylmuramate => ADP + H+ + Phosphate + UDP-N-acetylmuramoyl-L-alanine in the cytosol. UDP-N-acetylmuramoyl-L-alanine synthetase (EC 6.3.2.8), encoded by murC.
- ATP + D-Glutamate + UDP-N-acetylmuramoyl-L-alanine => ADP + H+ + Phosphate + UDP-N-acetylmuramoyl-L-alanyl-D-glutamate in the cytosol. UDP-N-acetylmuramoyl-L-alanyl-D-glutamate synthetase (EC 6.3.2.9), encoded by murD.
- Meso-2,6-Diaminoheptanedioate + ATP + UDP-N-acetylmuramoyl-L-alanyl-D-glutamate => ADP + H+ + Phosphate + UDP-N-acetylmuramoyl-L-alanyl-D-gamma-glutamyl-meso-2,6-diaminopimelate in the cytosol. UDP-N-acetylmuramoyl-L-alanyl-D-glutamyl-meso-2,6-diaminopimelate synthetase (EC 6.3.2.13), encoded by murE.
- DTTP + D-Glucose 1-phosphate + H+ => DTDPglucose + Diphosphate in the cytosol. Glucose-1-phosphate thymidylyltransferase (EC 2.7.7.24), encoded by rffH.
- DTDPglucose => DTDP-4-dehydro-6-deoxy-D-glucose + H2O in the cytosol. DTDPglucose 4,6-dehydratase (EC 4.2.1.46), encoded by rffG.
- DTDP-4-dehydro-6-deoxy-D-glucose + L-Glutamate => 2-Oxoglutarate + DTDP-4-amino-4,6-dideoxy-D-galactose in the cytosol. DTDP-4-amino-4,6-dideoxy-D-glucose transaminase (EC 2.6.1.59), encoded by wecE.
- Acetyl-CoA + DTDP-4-amino-4,6-dideoxy-D-galactose => CoA + DTDP-4-acetamido-4,6-dideoxy-D-galactose + H+ in the cytosol. DTDP-4-amino-4,6-dideoxy-D-glucose acetyltransferase (EC 2.3.1.210), encoded by wecD.
- D-Glutamate <=> L-Glutamate in the cytosol. Glutamate racemase (EC 5.1.1.3), encoded by murI.
- D-Glucose 1-phosphate + H+ + UTP => Diphosphate + UDPglucose in the cytosol. UTP-glucose-1-phosphate uridylyltransferase (irreversible) (EC 2.7.7.9, 2.7.7.64), encoded by galU.
- H2O + 2 NAD+ + UDPglucose => 3 H+ + 2 NADH + UDP-D-glucuronate in the cytosol. UDPglucose 6-dehydrogenase (EC 1.1.1.22), encoded by ugd.
- D-Fructose 6-phosphate + L-Glutamine => D-Glucosamine 6-phosphate + L-Glutamate in the cytosol. Glutamine-fructose-6-phosphate transaminase (EC 2.6.1.16), encoded by glmS.
- D-Glucosamine 1-phosphate <=> D-Glucosamine 6-phosphate in the cytosol. Phosphoglucosamine mutase (EC 5.4.2.10), encoded by mrsA.
- H2O + 1D-myo-Inositol 1-phosphate => Myo-Inositol + Phosphate in the cytosol. Myo-inositol 1-phosphatase (EC 3.1.3.25), encoded by suhB.
- H2O + Undecaprenyl diphosphate => H+ + Phosphate + Undecaprenyl phosphate in the cytosol. Undecaprenyl-diphosphatase, encoded by ybjG or pgpB or bacA.
- Undecaprenyl phosphate + Uridine 5''-diphospho-{beta}-4-deoxy-4-amino-L-arabinose => Undecaprenyl phosphate-4-amino-4-deoxy-L-arabinose + UDP in the cytosol. Undecaprenyl phosphate 4-amino-4-deoxy L-arabinose synthase, encoded by SSON_2315.
- H2O + Undecaprenyl diphosphate => H+ + Phosphate + Undecaprenyl phosphate in the periplasm. Undecaprenyl-diphosphatase (periplasm), encoded by pgpB or bacA or ybjG.
- GDP-D-mannose => GDP-4-dehydro-6-deoxy-D-mannose + H2O in the cytosol. GDP-D-mannose dehydratase (EC 4.2.1.47), encoded by gmd.
- GDP-4-dehydro-6-deoxy-D-mannose => GDP-4-oxo-L-fucose in the cytosol. GDP-4-dehydro-6-deoxy-D-mannose epimerase (EC 5), encoded by wcaG.
- GDP-4-oxo-L-fucose + H+ + NADPH => GDP-L-fucose + NADP+ in the cytosol. GDP-4-oxo-L-fucose reductase (EC 1.1.1.271), encoded by wcaG.
- GDP-D-mannose + H2O => GDP + H+ + D-Mannose in the cytosol. GDP-mannose mannosyl hydrolase, encoded by wcaH.
- GDP-D-mannose + H2O => GMP + 2 H+ + D-Mannose 1-phosphate in the cytosol. GDP-mannose phyrophosphatase (EC 3.6.1.-, 3.6.1.21), encoded by yffH.
- GDP + H+ + D-Mannose 1-phosphate => GDP-D-mannose + Phosphate in the cytosol. Mannose-1-phosphate guanylyltransferase (GDP) (EC 2.7.7.22), encoded by cpsB.